Drug group: Ibrexafungerp
KEGG drug group DG03047

Members:
- D11544  Ibrexafungerp (USAN)
- D11545  Ibrexafungerp citrate (USAN)  <US>

Comment:
- ATC code: J02AX07
